Angiotensin II signaling (acute) in thick ascending limbs
Organism: Rattus norvegicus. WikiPathways WP3887.
Classified as: signaling pathway; renin-angiotensin cascade pathway; renal hypertension; angiotensin signaling pathway; kidney loop of Henle thick ascending limb epithelial cell

The thick ascending limb of the loop pf Henle reabsorbs 25 to 30 % of the NaCl filtered through the glomerulus. Abnormally elevated Na reabsorption by this segment is link to salt-sensitive hypertension. Ang II is an important regulator of transport in the thick ascending limb, in part due to its modulatory effects on the balance between nitric oxide and superoxide. This pathway features the acute effects of Ang II in NO and O2- production in thick ascending limb. The information presented here is based on both genomic and physiological data.

Interactions (the order is not curated; it follows the arrows of the diagram):
1. (AT1R AP (Agtrap), B-Arrestin 2 (Arrb2), Dynamin 1 (Dnm1), Dynamin 2 (Dnm2)) -| (AT1a (Agtr1a), AT1b (Agtr1b))
2. (AT1a (Agtr1a), AT1b (Agtr1b)) stimulates (G alfa-Q (Gnaq), G alfa-11 (Gna11))
3. (AT1a (Agtr1a), AT1b (Agtr1b)) stimulates PLA2
4. (G alfa-Q (Gnaq), G alfa-11 (Gna11)) stimulates (PLC g2 (Plcg2), PLC g1 (Plcg1))
5. (PLC g2 (Plcg2), PLC g1 (Plcg1)) cleaves PIP2
6. PIP2 => DAG
7. PIP2 => IP3
8. DAG stimulates PKCa (Prkca)
9. PKCa (Prkca) stimulates (NOX4, Rac1 (Nox4))
10. PKCa (Prkca) stimulates Uncoupled NOSs (Nos3)
11. PKCa (Prkca) -| NOS3
12. (NOX4, Rac1 (Nox4)) -> Superoxide
13. Superoxide stimulates PKCa (Prkca)
14. Superoxide stimulates Uncoupled NOSs (Nos3)
15. Superoxide -> (PKCa (Prkca), PKCg (Prkcg))
16. Superoxide -| NOS3
17. Superoxide -| NO
18. Uncoupled NOSs (Nos3) -> Superoxide
19. (PKCa (Prkca), PKCg (Prkcg)) -> INCREASED Transport Rates
20. NOS3 -> NO
21. NO stimulates cGMP Signaling
22. cGMP Signaling -| Superoxide (PMID 25503735, 19244401)
23. cGMP Signaling -> DECREASED Transport Rates
24. cGMP Signaling stimulates PDE 2a (Pde2a)
25. IP3 stimulates (Itpr3, Itpr1, Itpr2)
26. (Itpr3, Itpr1, Itpr2) stimulates Ca²⁺
27. Ca²⁺ stimulates PKCa (Prkca)
28. Ca²⁺ stimulates (Calmodulin 1 (Calm1), Calmodulin 2 (Calm2), Calmodulin 3 (Calm3))
29. (Calmodulin 1 (Calm1), Calmodulin 2 (Calm2), Calmodulin 3 (Calm3)) stimulates NOS3
30. PLA2 cleaves AA
31. AA -> 20-HETE (catalysed by cit-P450)
32. 20-HETE stimulates DECREASED Transport Rates
33. 20-HETE stimulates (Akt2 / PKB, Akt1 / PKB, Akt3 / PKB)
34. (Akt2 / PKB, Akt1 / PKB, Akt3 / PKB) stimulates NOS3
35. AT2R (Agtr2) stimulates PLA2
36. AT2R (Agtr2) stimulates PI3K
37. Mas1 stimulates PI3K
38. cAMP -> AMP (catalysed by PDE 2a (Pde2a))
39. cAMP -> PKA (Prkaca)
40. PKA (Prkaca) -> INCREASED Transport Rates
41. PIP2 -> PIP3 (catalysed by PI3K)
42. PIP3 stimulates (Akt2 / PKB, Akt1 / PKB, Akt3 / PKB)
43. PIP3 -> PIP2 (catalysed by PTEN)
44. PIP3 stimulates PDPK1
45. PDPK1 stimulates (Akt2 / PKB, Akt1 / PKB, Akt3 / PKB)

Genes and proteins (29): Itpr3, Itpr1, Itpr2, Prkca, Mas1, Plcg2, Gnaq, Agtr2, Prkaca, Agtr1a, Agtr1b, Agtrap, Arrb2, Dnm1, Dnm2, Gna11, Plcg1, Pten, Akt2, Akt1, Akt3, Nos3, Calm1, Calm2, Calm3, Nox4, Prkcg, Pde2a, Pdpk1

Metabolites: PIP2, Superoxide, Ca²⁺, IP3, cAMP, DAG, NO, PIP3, AMP, AA, 20-HETE

Literature for components:
- Itpr1: PMID 17636122
- Mas1: PMID 18026570, 15951342, 15687842, 17116756
- AT2R (Agtr2): PMID 18158356, 18158338, 7713098, 8227010, 20299462
- PI3K: PMID 20299462
- Akt1 / PKB: PMID 19570880
- NOX4: PMID 20448043, 22875785, 23569086
- Rac1 (Nox4): PMID 19923407
- PDE 2a (Pde2a): PMID 23830406, 17635349
- Uncoupled NOSs (Nos3): PMID 26884476
References:
- Brown CK et al. (2001) Structure of neurolysin reveals a deep channel that limits substrate access. Proc Natl Acad Sci U S A. PMID 11248043
- Laes JF et al. (2001) Improved radiation hybrid map of rat chromosome 2: colocalization of the genes encoding corticotropin-releasing hormone and IL6-receptor with quantitative trait loci regulating the inflammatory response. Cytogenet Cell Genet. PMID 11306811
- Bouallegue A et al. (2007) Nitric oxide attenuates endothelin-1-induced activation of ERK1/2, PKB, and Pyk2 in vascular smooth muscle cells by a cGMP-dependent pathway. Am J Physiol Heart Circ Physiol. PMID 17644565
- Silva GB et al. (2009) Akt1 mediates purinergic-dependent NOS3 activation in thick ascending limbs. Am J Physiol Renal Physiol. PMID 19570880
- Stragier B et al. (2007) Involvement of insulin-regulated aminopeptidase and/or aminopeptidase N in the angiotensin IV-induced effect on dopamine release in the striatum of the rat. Brain Res. PMID 17169335
- Sundberg-Smith LJ et al. (2005) Adhesion stimulates direct PAK1/ERK2 association and leads to ERK-dependent PAK1 Thr212 phosphorylation. J Biol Chem. PMID 15542607
- Ibarz G et al. (2006) Cholecystokinin 1 receptor modulates the MEKK1-induced c-Jun trans-activation: structural requirements of the receptor. Br J Pharmacol. PMID 16491099
- Hong NJ et al. (2009) Nitric oxide reduces flow-induced superoxide production via cGMP-dependent protein kinase in thick ascending limbs. Am J Physiol Renal Physiol. PMID 19244401
- Li CH et al. (2005) Activated mitogen-activated protein kinase kinase 7 redistributes to the cytosol and binds to Jun N-terminal kinase-interacting protein 1 involving oxidative stress during early reperfusion in rat hippocampal CA1 region. J Neurochem. PMID 15816852
- Nadruz W Jr et al. (2004) c-Jun is regulated by combination of enhanced expression and phosphorylation in acute-overloaded rat heart. Am J Physiol Heart Circ Physiol. PMID 14512277
- Rider L et al. (2007) JAK2 tyrosine kinase phosphorylates PAK1 and regulates PAK1 activity and functions. J Biol Chem. PMID 17726028
- Jacob HJ et al. (1991) Genetic mapping of a gene causing hypertension in the stroke-prone spontaneously hypertensive rat. Cell. PMID 1655275
- Schmid C et al. (2005) Ascorbic acid decreases neutral endopeptidase activity in cultured osteoblastic cells. Regul Pept. PMID 15908023
- Butterfield L et al. (1999) Stress- and cell type-dependent regulation of transfected c-Jun N-terminal kinase and mitogen-activated protein kinase kinase isoforms. Biochem J. PMID 10051439
- Poumarat JS et al. (2002) The luminal membrane of rat thick limb expresses AT1 receptor and aminopeptidase activities. Kidney Int. PMID 12110004
- Cole KR et al. (1991) Rat mast cell carboxypeptidase: amino acid sequence and evidence of enzyme activity within mast cell granules. Biochemistry. PMID 1988052
- Seyfried J et al. (2007) Inhibition of thioredoxin reductase induces apoptosis in neuronal cell lines: role of glutathione and the MKK4/JNK pathway. Biochem Biophys Res Commun. PMID 17559804
- Padia SH et al. (2008) Conversion of renal angiotensin II to angiotensin III is critical for AT2 receptor-mediated natriuresis in rats. Hypertension. PMID 18158338
- Inagami T et al. (1994) Cloning, expression and regulation of angiotensin II receptors. Eur Heart J. PMID 7713098
- Carini R et al. (2007) Role of p38 map kinase in glycine-induced hepatocyte resistance to hypoxic injury. J Hepatol. PMID 17188389
- Kramar EA et al. (2001) The effects of angiotensin IV analogs on long-term potentiation within the CA1 region of the hippocampus in vitro. Brain Res. PMID 11282364
- Serizawa A et al. (1995) Characterization of a mitochondrial metallopeptidase reveals neurolysin as a homologue of thimet oligopeptidase. J Biol Chem. PMID 7836437
- Kim JS et al. (2005) The flavonoid luteolin prevents lipopolysaccharide-induced NF-kappaB signalling and gene expression by blocking IkappaB kinase activity in intestinal epithelial cells and bone-marrow derived dendritic cells. Immunology. PMID 15946255
- Saito N et al. (2003) Two carboxyl-terminal activation regions of Epstein-Barr virus latent membrane protein 1 activate NF-kappaB through distinct signaling pathways in fibroblast cell lines. J Biol Chem. PMID 12968033
- Rettig R et al. (1986) Cardiovascular effects of microinjections of angiotensin II into the nucleus tractus solitarii. Brain Res. PMID 3947969
- Cai Y et al. (2005) G-protein-activated phospholipase C-beta, new partners for cell polarity proteins Par3 and Par6. Oncogene. PMID 15782111
- Mukoyama M et al. (1993) Expression cloning of type 2 angiotensin II receptor reveals a unique class of seven-transmembrane receptors. J Biol Chem. PMID 8227010
- Tronik D et al. (1988) Structural analysis of 5'-flanking regions of rat, mouse and human renin genes reveals the presence of a transposable-like element in the two mouse genes. Gene. PMID 2852145
- Levrand S et al. (2005) Peroxynitrite is a potent inhibitor of NF-{kappa}B activation triggered by inflammatory stimuli in cardiac and endothelial cell lines. J Biol Chem. PMID 16079150
- Nguyen G (2006) Renin/prorenin receptors. Kidney Int. PMID 16672920
- Dauch P et al. (1995) Molecular cloning and expression of rat brain endopeptidase 3.4.24.16. J Biol Chem. PMID 7592986
- Carrera MP et al. (2006) Renin-angiotensin system-regulating aminopeptidase activities are modified in the pineal gland of rats with breast cancer induced by N-methyl-nitrosourea. Cancer Invest. PMID 16537183
- Lee HJ et al. (2000) Molecular cloning and expression of aminopeptidase A isoforms from rat hippocampus. Biochim Biophys Acta. PMID 10978538
- Jiang Q et al. (2002) Activation, involvement and nuclear translocation of c-Jun N-terminal protein kinase 1 and 2 in glutamate-induced apoptosis in cultured rat cortical neurons. Brain Res. PMID 12445686
- Troyanovskaya M et al. (1996) Expression of aminopeptidase A, an angiotensinase, in glomerular mesangial cells. Hypertension. PMID 8613196
- de Gortari P et al. (2007) Stage-specific modulation of neprilysin and aminopeptidase N in the limbic system during kindling progression. J Mol Neurosci. PMID 17952634
- Li C et al. (2007) Apoptosis regulation by Bcl-x(L) modulation of mammalian inositol 1,4,5-trisphosphate receptor channel isoform gating. Proc Natl Acad Sci U S A. PMID 17636122
- Tsai CT et al. (2008) Angiotensin II activates signal transducer and activators of transcription 3 via Rac1 in atrial myocytes and fibroblasts: implication for the therapeutic effect of statin in atrial structural remodeling. Circulation. PMID 18172037
- Zhang J et al. (2004) Protein kinase C (PKC) betaII induces cell invasion through a Ras/Mek-, PKC iota/Rac 1-dependent signaling pathway. J Biol Chem. PMID 15037605
- Bertazolli-Filho R et al. (2007) Molecular analysis of neurolysin expression in the rat and bovine ciliary body. Curr Eye Res. PMID 17882707
- Heikkila HM et al. (2008) Activated mast cells induce endothelial cell apoptosis by a combined action of chymase and tumor necrosis factor-alpha. Arterioscler Thromb Vasc Biol. PMID 18079408
- Rafiq K et al. (2006) Role of protein-tyrosine phosphatase SHP2 in focal adhesion kinase down-regulation during neutrophil cathepsin G-induced cardiomyocytes anoikis. J Biol Chem. PMID 16690621
- Healy DP et al. (1985) Angiotensinogen levels in the brain and cerebrospinal fluid of the genetically hypertensive rat. Hypertension. PMID 4030046
- Takeda Y et al. (2007) Effects of aldosterone and angiotensin II receptor blockade on cardiac angiotensinogen and angiotensin-converting enzyme 2 expression in Dahl salt-sensitive hypertensive rats. Am J Hypertens. PMID 17903697
- Kotlo K et al. (2007) Functional polymorphism of the Anpep gene increases promoter activity in the Dahl salt-resistant rat. Hypertension. PMID 17242304
- Jeske NA et al. (2006) Modulation of bradykinin signaling by EP24.15 and EP24.16 in cultured trigeminal ganglia. J Neurochem. PMID 16515556
- Fontan E et al. (2007) NEMO oligomerization in the dynamic assembly of the IkappaB kinase core complex. FEBS J. PMID 17419723
- Pierotti A et al. (1990) Molecular cloning and primary structure of rat testes metalloendopeptidase EC 3.4.24.15. Biochemistry. PMID 2261476
- Hong NJ et al. (2012) NADPH oxidase 4 mediates flow-induced superoxide production in thick ascending limbs. Am J Physiol Renal Physiol. PMID 22896039
- Deng AY et al. (1995) Locus for the inducible, but not a constitutive, nitric oxide synthase cosegregates with blood pressure in the Dahl salt-sensitive rat. J Clin Invest. PMID 7537756
- Manser E et al. (1994) A brain serine/threonine protein kinase activated by Cdc42 and Rac1. Nature. PMID 8107774
- Deng Y et al. (1992) Cosegregation of blood pressure with angiotensin converting enzyme and atrial natriuretic peptide receptor genes using Dahl salt-sensitive rats. Nat Genet. PMID 1363813
- Pilar Carrera M et al. (2006) Insulin-regulated aminopeptidase/placental leucil Aminopeptidase (IRAP/P-lAP) and angiotensin IV-forming activities are modified in serum of rats with breast cancer induced by N-methyl-nitrosourea. Anticancer Res. PMID 16619500
- Ballard-Croft C et al. (2008) Oxidative stress and adenosine A1 receptor activation differentially modulate subcellular cardiomyocyte MAPKs. Am J Physiol Heart Circ Physiol. PMID 17965278
- Sleat DE et al. (1996) Rat brain contains high levels of mannose-6-phosphorylated glycoproteins including lysosomal enzymes and palmitoyl-protein thioesterase, an enzyme implicated in infantile neuronal lipofuscinosis. J Biol Chem. PMID 8702598
- Zhou J et al. (2005) Smooth muscle-specific genes are differentially sensitive to inhibition by Elk-1. Mol Cell Biol. PMID 16260603
- Trask AJ et al. (2007) Primary role of angiotensin-converting enzyme-2 in cardiac production of angiotensin-(1-7) in transgenic Ren-2 hypertensive rats. Am J Physiol Heart Circ Physiol. PMID 17308000
- Hong NJ et al. (2012) Angiotensin II type 2 receptor-mediated inhibition of NaCl absorption is blunted in thick ascending limbs from Dahl salt-sensitive rats. Hypertension. PMID 22777935
- Ronchi FA et al. (2007) Association of somatic and N-domain angiotensin-converting enzymes from Wistar rat tissue with renal dysfunction in diabetes mellitus. J Renin Angiotensin Aldosterone Syst. PMID 17487824
- Sampaio WO et al. (2007) Angiotensin-(1-7) through receptor Mas mediates endothelial nitric oxide synthase activation via Akt-dependent pathways. Hypertension. PMID 17116756
- Cali JJ et al. (1994) Type VIII adenylyl cyclase. A Ca2+/calmodulin-stimulated enzyme expressed in discrete regions of rat brain. J Biol Chem. PMID 8163524
- Stempelj M et al. (2007) Essential role of the JAK/STAT1 signaling pathway in the expression of inducible nitric-oxide synthase in intestinal epithelial cells and its regulation by butyrate. J Biol Chem. PMID 17251186
- Bouby N et al. (1997) Expression of type 1 angiotensin II receptor subtypes and angiotensin II-induced calcium mobilization along the rat nephron. J Am Soc Nephrol. PMID 9355068
- Burnham CE et al. (1987) Molecular cloning of rat renin cDNA and its gene. Proc Natl Acad Sci U S A. PMID 3039496
- Waetzig V et al. (2005) MEKK1 controls neurite regrowth after experimental injury by balancing ERK1/2 and JNK2 signaling. Mol Cell Neurosci. PMID 16006144
- Sanchez-Lopez E et al. (2008) Inhibitory effect of interleukin-1beta on angiotensin II-induced connective tissue growth factor and type IV collagen production in cultured mesangial cells. Am J Physiol Renal Physiol. PMID 17989112
- Oliveira V et al. (2005) Calcium modulates endopeptidase 24.15 (EC 3.4.24.15) membrane association, secondary structure and substrate specificity. FEBS J. PMID 15955058
- Massey KJ et al. (2012) Angiotensin II stimulates superoxide production in the thick ascending limb by activating NOX4. Am J Physiol Cell Physiol. PMID 22875785
- Der Sarkissian S et al. (2008) Cardiac overexpression of angiotensin converting enzyme 2 protects the heart from ischemia-induced pathophysiology. Hypertension. PMID 18250366
- Kokkinos MI et al. (2007) Focal adhesion kinase (FAK) expression and activation during lens development. Mol Vis. PMID 17417603
- Kreutz R et al. (1995) Genetic linkage of the ACE gene to plasma angiotensin-converting enzyme activity but not to blood pressure. A quantitative trait locus confers identical complex phenotypes in human and rat hypertension. Circulation. PMID 7586334
- Wang M et al. (2014) Angiotensin II stimulates basolateral 50-pS K channels in the thick ascending limb. Am J Physiol Renal Physiol. PMID 24370594
- Veerappan A et al. (2008) Mast cell renin and a local renin-angiotensin system in the airway: role in bronchoconstriction. Proc Natl Acad Sci U S A. PMID 18202178
- Uematsu F et al. (2006) Methylation of neutral endopeptidase 24.11 promoter in rat hepatocellular carcinoma. Cancer Sci. PMID 16827801
- Fu YC et al. (2006) Norepinephrine induces apoptosis in neonatal rat endothelial cells via a ROS-dependent JNK activation pathway. Apoptosis. PMID 17041759
- Abdelmohsen K et al. (2007) Epidermal growth factor- and stress-induced loss of gap junctional communication is mediated by ERK-1/ERK-2 but not ERK-5 in rat liver epithelial cells. Biochem Biophys Res Commun. PMID 17945186
- Lutzelschwab C et al. (1997) Secretory granule proteases in rat mast cells. Cloning of 10 different serine proteases and a carboxypeptidase A from various rat mast cell populations. J Exp Med. PMID 8996238
- Kim SO et al. (1998) Expression of mitogen-activated protein kinase pathways during postnatal development of rat heart. J Cell Biochem. PMID 9779826
- Malfroy B et al. (1987) Molecular cloning and amino acid sequence of rat enkephalinase. Biochem Biophys Res Commun. PMID 3555489
- Tikellis C et al. (2003) Characterization of renal angiotensin-converting enzyme 2 in diabetic nephropathy. Hypertension. PMID 12623933
- Fukamizu A et al. (1988) Structure of the rat renin gene. J Mol Biol. PMID 3047403
- Nakayama T et al. (1972) Comparative studies on angiotensins. II. Structure of rat angiotensin and its identification by DNS-method. Chem Pharm Bull (Tokyo). PMID 4344907
- Ocaranza MP et al. (2006) Enalapril attenuates downregulation of Angiotensin-converting enzyme 2 in the late phase of ventricular dysfunction in myocardial infarcted rat. Hypertension. PMID 16908757
- Herrera M et al. (2010) Angiotensin II stimulates thick ascending limb NO production via AT(2) receptors and Akt1-dependent nitric-oxide synthase 3 (NOS3) activation. J Biol Chem. PMID 20299462
- McCool S et al. (2000) Expression of the thimet oligopeptidase gene is regulated by positively and negatively acting elements. DNA Cell Biol. PMID 11177571
- Kishi K et al. (2006) Role of chymase-dependent angiotensin II formation in monocrotaline-induced pulmonary hypertensive rats. Pediatr Res. PMID 16690960
- Tallant EA et al. (2005) Angiotensin-(1-7) inhibits growth of cardiac myocytes through activation of the mas receptor. Am J Physiol Heart Circ Physiol. PMID 15951342
- Strausberg RL et al. (2002) Generation and initial analysis of more than 15,000 full-length human and mouse cDNA sequences. Proc Natl Acad Sci U S A. PMID 12477932
- Keller SR et al. (1995) Cloning and characterization of a novel insulin-regulated membrane aminopeptidase from Glut4 vesicles. J Biol Chem. PMID 7559527
- Mastick CC et al. (1994) Characterization of a major protein in GLUT4 vesicles. Concentration in the vesicles and insulin-stimulated translocation to the plasma membrane. J Biol Chem. PMID 8119954
- Huffman LC et al. (2008) Coronary effluent from a preconditioned heart activates the JAK-STAT pathway and induces cardioprotection in a donor heart. Am J Physiol Heart Circ Physiol. PMID 17982005
- Mori T et al. (2003) Angiotensin II-NAD(P)H oxidase-stimulated superoxide modifies tubulovascular nitric oxide cross-talk in renal outer medulla. Hypertension. PMID 12975384
- Siragy HM et al. (2007) NO and cGMP mediate angiotensin AT2 receptor-induced renal renin inhibition in young rats. Am J Physiol Regul Integr Comp Physiol. PMID 17670863
- Polk WW et al. (2007) RhoA regulation of NF-kappaB activation is mediated by COX-2-dependent feedback inhibition of IKK in kidney epithelial cells. Am J Physiol Cell Physiol. PMID 17615156
- Ide H et al. (1995) Cloning of the cDNA encoding a novel rat mast-cell proteinase, rMCP-3, and its expression in comparison with other rat mast-cell proteinases. Biochem J. PMID 7487912
- Gonzalez-Vicente A et al. (2014) Resveratrol increases nitric oxide production in the rat thick ascending limb via Ca2+/calmodulin. PLoS One. PMID 25314136
- Funkhouser JD et al. (1991) p146 type II alveolar epithelial cell antigen is identical to aminopeptidase N. Am J Physiol. PMID 1673322
- Ohkubo H et al. (1986) Tissue distribution of rat angiotensinogen mRNA and structural analysis of its heterogeneity. J Biol Chem. PMID 3753601
- Norman MU et al. (2003) Metalloendopeptidases EC 3.4.24.15/16 regulate bradykinin activity in the cerebral microvasculature. Am J Physiol Heart Circ Physiol. PMID 12586639
- Bjork P et al. (1990) Purification and N-terminal amino-acid sequence analysis of rat polymorphonuclear leukocyte cathepsin G. Biol Chem Hoppe Seyler. PMID 2222858
- Norman MU et al. (2003) Endopeptidases 3.4.24.15 and 24.16 in endothelial cells: potential role in vasoactive peptide metabolism. Am J Physiol Heart Circ Physiol. PMID 12609826
- Hamilton TA et al. (2001) A role for the angiotensin IV/AT4 system in mediating natriuresis in the rat. Peptides. PMID 11390024
- Li N et al. (2002) Production of superoxide through NADH oxidase in thick ascending limb of Henle's loop in rat kidney. Am J Physiol Renal Physiol. PMID 11997328
- Gillis LD et al. (1998) The major APN transcript of the alveolar type II epithelial cell originates from a unique upstream promoter region. Biochim Biophys Acta. PMID 9765589
- Guo Z et al. (2008) Leptin-mediated cell survival signaling in hippocampal neurons mediated by JAK STAT3 and mitochondrial stabilization. J Biol Chem. PMID 17993459
- Oya M et al. (2005) C-jun activation in acquired cystic kidney disease and renal cell carcinoma. J Urol. PMID 16006965
- Leskinen MJ et al. (2006) Mast cell chymase induces smooth muscle cell apoptosis by disrupting NF-kappaB-mediated survival signaling. Exp Cell Res. PMID 16460729
- Morrison LS et al. (2003) Thimet oligopeptidase expression is differentially regulated in neuroendocrine and spermatid cell lines by transcription factor binding to SRY (sex-determining region Y), CAAT and CREB (cAMP-response-element-binding protein) promoter consensus sequences. Biochem J. PMID 12911328
- Tada M et al. (1988) Nucleotide sequence of rat renin cDNA. Nucleic Acids Res. PMID 3287330
- Olson ER et al. (2008) Angiotensin II-induced extracellular signal-regulated kinase 1/2 activation is mediated by protein kinase Cdelta and intracellular calcium in adult rat cardiac fibroblasts. Hypertension. PMID 18195168
- Torp M et al. (2007) Losartan decreases vasopressin-mediated cAMP accumulation in the thick ascending limb of the loop of Henle in rats with congestive heart failure. Acta Physiol (Oxf). PMID 17635349
- Khurana A et al. (2002) Involvement of Elk-1 in L6E9 skeletal muscle differentiation. FEBS Lett. PMID 12220646
- Hong NJ et al. (2010) PKC-alpha mediates flow-stimulated superoxide production in thick ascending limbs. Am J Physiol Renal Physiol. PMID 20053794
- Rivera P et al. (2007) Rho kinase activation and gene expression related to vascular remodeling in normotensive rats with high angiotensin I converting enzyme levels. Hypertension. PMID 17785632
- Crackower MA et al. (2002) Angiotensin-converting enzyme 2 is an essential regulator of heart function. Nature. PMID 12075344
- Good DW et al. (1999) Angiotensin II inhibits HCO-3 absorption via a cytochrome P-450-dependent pathway in MTAL. Am J Physiol. PMID 10330055
- Hu MC et al. (1999) Murine p38-delta mitogen-activated protein kinase, a developmentally regulated protein kinase that is activated by stress and proinflammatory cytokines. J Biol Chem. PMID 10066767
- Zhang Y et al. (2007) Differential effects of phenylalanine on Rac1, Cdc42, and RhoA expression and activity in cultured cortical neurons. Pediatr Res. PMID 17515837
- Brosnihan KB et al. (2003) Enhanced renal immunocytochemical expression of ANG-(1-7) and ACE2 during pregnancy. Hypertension. PMID 12874086
- Towler P et al. (2004) ACE2 X-ray structures reveal a large hinge-bending motion important for inhibitor binding and catalysis. J Biol Chem. PMID 14754895
- Palm F et al. (2008) Angiotensin II type 2 receptors and nitric oxide sustain oxygenation in the clipped kidney of early Goldblatt hypertensive rats. Hypertension. PMID 18158356
- Thoidis G et al. (2001) A Glut4-vesicle marker protein, insulin-responsive aminopeptidase, is localized in a novel vesicular compartment in PC12 cells. Traffic. PMID 11489215
- Mustonen H et al. (2007) Ethanol induced NF-{kappa}B activation protects against cell injury in cultured rat gastric mucosal epithelium. Am J Physiol Gastrointest Liver Physiol. PMID 17347452
- Martinelli I et al. (1992) Effect of 5-hydroxytryptophan on the secretion of PRL, GH, TSH and cortisol in obesity Minerva Endocrinol. PMID 1298871
- van den Brink OW et al. (2007) Augmented myocardial methionine-enkephalin in a murine model of cardiac angiotensin II-overexpression. J Renin Angiotensin Aldosterone Syst. PMID 18205093
- McKie N et al. (1993) Thimet oligopeptidase: similarity to 'soluble angiotensin II-binding protein' and some corrections to the published amino acid sequence of the rat testis enzyme. Biochem J. PMID 8216239
- Leckie BJ (2005) Targeting the renin-angiotensin system: what's new? Curr Med Chem Cardiovasc Hematol Agents. PMID 15638741
- Watt VM et al. (1989) Amino acid sequence deduced from a rat kidney cDNA suggests it encodes the Zn-peptidase aminopeptidase N. J Biol Chem. PMID 2564389
- Kyriakis JM et al. (1994) The stress-activated protein kinase subfamily of c-Jun kinases. Nature. PMID 8177321
- Karlson U et al. (2003) Extended substrate specificity of rat mast cell protease 5, a rodent alpha-chymase with elastase-like primary specificity. J Biol Chem. PMID 12900423
- Wang SF et al. (2005) Gene expression profile in rat small intestinal allografts after cold preservation/reperfusion. World J Gastroenterol. PMID 15682487
- Banes-Berceli AK et al. (2007) Angiotensin II and endothelin-1 augment the vascular complications of diabetes via JAK2 activation. Am J Physiol Heart Circ Physiol. PMID 17526654
- Malfroy B et al. (1989) Molecular cloning and amino acid sequence of rat kidney aminopeptidase M: a member of a super family of zinc-metallohydrolases. Biochem Biophys Res Commun. PMID 2567164
- Hodges RR et al. (2006) Roles of protein kinase C, Ca2+, Pyk2, and c-Src in agonist activation of rat lacrimal gland p42/p44 MAPK. Invest Ophthalmol Vis Sci. PMID 16877402
- Wu P et al. (2013) Angiotensin II stimulates basolateral 10-pS Cl channels in the thick ascending limb. Hypertension. PMID 23569086
- Silva GB et al. (2010) Rac1 mediates NaCl-induced superoxide generation in the thick ascending limb. Am J Physiol Renal Physiol. PMID 19923407
- Whaley-Connell A et al. (2007) Angiotensin II-mediated oxidative stress promotes myocardial tissue remodeling in the transgenic (mRen2) 27 Ren2 rat. Am J Physiol Endocrinol Metab. PMID 17440033
- Deng AY et al. (1994) Mapping of a quantitative trait locus for blood pressure on rat chromosome 2. J Clin Invest. PMID 8040284
- Clement N et al. (2006) PGE2 amplifies the effects of IL-1beta on vascular smooth muscle cell de-differentiation: a consequence of the versatility of PGE2 receptors 3 due to the emerging expression of adenylyl cyclase 8. J Cell Physiol. PMID 16741924
- Herrera M et al. (2010) Angiotensin II stimulates thick ascending limb superoxide production via protein kinase C(α)-dependent NADPH oxidase activation. J Biol Chem. PMID 20448043
- Sadjadi J et al. (2005) Angiotensin converting enzyme-independent angiotensin ii production by chymase is up-regulated in the ischemic kidney in renovascular hypertension. J Surg Res. PMID 15869764
- Lerolle N et al. (2004) Angiotensin II inhibits NaCl absorption in the rat medullary thick ascending limb. Am J Physiol Renal Physiol. PMID 15100097
- Neves LA et al. (2008) ACE2 and ANG-(1-7) in the rat uterus during early and late gestation. Am J Physiol Regul Integr Comp Physiol. PMID 17977916
- Silva GB et al. (2006) Superoxide stimulates NaCl absorption in the thick ascending limb via activation of protein kinase C. Hypertension. PMID 16894053
- Silva GB et al. (2013) Angiotensin II inhibits ADH-stimulated cAMP: role on O2- and transport-related oxygen consumption in the loop of Henle. J Biol Regul Homeost Agents. PMID 23830406
- Fernando RN et al. (2005) Distribution and cellular localization of insulin-regulated aminopeptidase in the rat central nervous system. J Comp Neurol. PMID 15906313
- Russo A et al. (2005) Inhibition of granuloma-associated angiogenesis by controlling mast cell mediator release: role of mast cell protease-5. Br J Pharmacol. PMID 15723097
- Leskinen MJ et al. (2003) Mast cell chymase induces smooth muscle cell apoptosis by a mechanism involving fibronectin degradation and disruption of focal adhesions. Arterioscler Thromb Vasc Biol. PMID 12588765
- Harris EL et al. (1995) Heart mass and blood pressure have separate genetic determinants in the New Zealand genetically hypertensive (GH) rat. J Hypertens. PMID 7629399
- Bateman RC Jr et al. (1989) Identification of the active-site arginine in rat neutral endopeptidase 24.11 (enkephalinase) as arginine 102 and analysis of a glutamine 102 mutant. J Biol Chem. PMID 2703483
- Cerezo-Guisado MI et al. (2007) c-Jun N-terminal protein kinase signalling pathway mediates lovastatin-induced rat brain neuroblast apoptosis. Biochim Biophys Acta. PMID 17251057
- Fraga-Silva RA et al. (2008) The antithrombotic effect of angiotensin-(1-7) involves mas-mediated NO release from platelets. Mol Med. PMID 18026570
- Herath CB et al. (2007) Upregulation of hepatic angiotensin-converting enzyme 2 (ACE2) and angiotensin-(1-7) levels in experimental biliary fibrosis. J Hepatol. PMID 17532087
- Paliege A et al. (2006) Effect of apocynin treatment on renal expression of COX-2, NOS1, and renin in Wistar-Kyoto and spontaneously hypertensive rats. Am J Physiol Regul Integr Comp Physiol. PMID 16467505
- Inukai T et al. (2007) Activation of c-jun in the rat basilar artery after subarachnoid hemorrhage. Neurosci Lett. PMID 17723265
- Amlal H et al. (1998) ANG II controls Na(+)-K+(NH4+)-2Cl- cotransport via 20-HETE and PKC in medullary thick ascending limb. Am J Physiol. PMID 9575802
- Li W et al. (2003) Angiotensin-converting enzyme 2 is a functional receptor for the SARS coronavirus. Nature. PMID 14647384
- Reudelhuber TL (2005) The renin-angiotensin system: peptides and enzymes beyond angiotensin II. Curr Opin Nephrol Hypertens. PMID 15687842
- Jackson EK et al. (2008) Alpha2-adrenoceptors enhance angiotensin II-induced renal vasoconstriction: role for NADPH oxidase and RhoA. Hypertension. PMID 18250367
- Hong NJ et al. (2014) Endogenous flow-induced superoxide stimulates Na/H exchange activity via PKC in thick ascending limbs. Am J Physiol Renal Physiol. PMID 25080525
- Chaturvedi LS et al. (2007) Repetitive deformation activates focal adhesion kinase and ERK mitogenic signals in human Caco-2 intestinal epithelial cells through Src and Rac1. J Biol Chem. PMID 17088251
- Chappell MC et al. (2000) Release of angiotensin-(1-7) from the rat hindlimb: influence of angiotensin-converting enzyme inhibition. Hypertension. PMID 10642323
- Aiello S et al. (2007) DnIKK2-transfected dendritic cells induce a novel population of inducible nitric oxide synthase-expressing CD4+CD25- cells with tolerogenic properties. Transplantation. PMID 17318081
- Ray K et al. (2002) Mapping sequence differences between thimet oligopeptidase and neurolysin implicates key residues in substrate recognition. Protein Sci. PMID 12192079
- Meister B et al. (1993) Cellular expression of angiotensin type-1 receptor mRNA in the kidney. Kidney Int. PMID 8377377
- . PMID 26884476
- Hong NJ et al. (2015) Endogenous flow-induced nitric oxide reduces superoxide-stimulated Na/H exchange activity via PKG in thick ascending limbs. Am J Physiol Renal Physiol. PMID 25503735
- Herschkovitz A et al. (2007) Common inhibitory serine sites phosphorylated by IRS-1 kinases, triggered by insulin and inducers of insulin resistance. J Biol Chem. PMID 17446166
- Song L et al. (1994) Rat kidney glutamyl aminopeptidase (aminopeptidase A): molecular identity and cellular localization. Am J Physiol. PMID 7943354
- Tucker BJ et al. (1986) Changes in glomerular hemodynamic response to angiotensin II after subacute renal denervation in rats. J Clin Invest. PMID 3745432
- Rafiq K et al. (2008) Novel mode for neutrophil protease cathepsin G-mediated signaling: membrane shedding of epidermal growth factor is required for cardiomyocyte anoikis. Circ Res. PMID 17975113
- Augustyniak RA et al. (2007) Acute angiotensin-converting enzyme inhibition evokes bradykinin-induced sympathetic activation in diabetic rats. Am J Physiol Regul Integr Comp Physiol. PMID 17898118
- Vlahovic P et al. (2007) Ethanol inhibitory effect on rat kidney brush border aminopeptidases. Nephron Exp Nephrol. PMID 17519555
- Liao H et al. (2006) Insulin-regulated aminopeptidase marks an antigen-stimulated recycling compartment in mast cells. Traffic. PMID 16420524
- Ahmed MM et al. (2005) Pentylenetetrazol-induced seizures affect the levels of prolyl oligopeptidase, thimet oligopeptidase and glial proteins in rat brain regions, and attenuation by MK-801 pretreatment. Neurochem Int. PMID 15985312